(Gal)2 (GalNAc)1 (Glc)1 (Neu5Ac)2
KEGG glycan G12274

[Properties]
  Mass: 1290.2
  Composition: (Gal)2 (GalNAc)1 (Glc)1 (Neu5Ac)2

[Cross-references]
  CCSD
  :
  8025
  9091
  16118
  18221
  18249
  21978
  GlyTouCan:
  G97612UN
  JCGGDB:
  JCGG-STR015920
